Text mining of the figure suggests these Homo sapiens genes: HGF, GAB1, GRB2, STAT3
Text mining of the figure suggests these Mus musculus genes: Hgf, Gab1, Grb2, Stat3, ras

Caption: Targeted Inhibition of Hepatocyte Growth Factor (HGF)/c-Met Signaling in Head and Neck Squamous Cell Carcinoma (HNSCC). Secreted by local tumor associated fibroblasts (TAFs), pro-HGF is cleaved by membrane bound matriptase, enabling the heterodimer ligand to bind both the alpha and beta chain of the c-Met receptor. Upon binding, c-Met undergoes autophosphorylation and recruits adaptor molecules growth-factor-receptor-bound protein 2 (Grb2) and Grb2-associated binder 1 (Gab1) which further recruit oncogenic proteins SH2 containing protein tyrosine phosphatase (SHP2), signal transducers and activators of transcription-3 (STAT3), Ras/Raf, and phosphoinositide 3-kinase (PI3K), initiating signaling cascades promoting proliferation, migration, invasion, and metastasis. Inhibition of the pathway can be achieved through several strategies including anti-HGF monoclonal antibodies such as ficlatuzumab, the competitive HGF antagonist NK4, c-Met specific antibodies including onartuzumab, and c-Met tyrosine kinase inhibitors (TKIs) such as crizotinib. Italicized agents are in clinical development for HNSCC.
Paper: Hepatocyte Growth Factor/c-Met Signaling in Head and Neck Cancer and Implications for Treatment. Natalie J. Rothenberger, et al. Cancers (Basel). 2017 Apr;9(4):39. PMC5406714, F1
Pathway figure: Targeted Inhibition of Hepatocyte Growth Factor (HGF)/c-Met Signaling in Head and Neck Squamous Cell Carcinoma (HNSCC)
